A drug

## Properties
- Formula: C25H36N4O5S
- Exact mass: 504.2406
- Mol weight: 504.64

## Efficacy
- Laxative, Serotonin receptor agonist

## Targets
- HTR4

## Pathways of the targets
- Calcium signaling pathway (hsa04020)
- Neuroactive ligand-receptor interaction (hsa04080)
- Serotonergic synapse (hsa04726)

The drug described above: Velusetrag (USAN/INN)
KEGG drug D09693

## Classification
- Target-based classification of drugs > G Protein-coupled receptors > Rhodopsin family > Serotonin > HTR4

## Comment
- Treatment of constipation
- Chemical structure group: DG01336

## Cross-references
- CAS: 866933-46-2
- PubChem: 124490433
- LigandBox: D09693
